Reactions and enzymes of one metabolic pathway
- 2-methyl-6-phytyl-1,4-hydroquinone methyltransferase (EC 2.1.1.295) [Arabidopsis thaliana VTE3]: S-adenosyl-L-methionine + 2-methyl-6-all-trans-nonaprenylbenzene-1,4-diol = S-adenosyl-L-homocysteine + plastoquinol
   note: natural substrates
   ids: MetaCyc RXN-2762; BRENDA BR50940
-  (EC 2.1.1): S-adenosyl-L-methionine + 2-(all-trans-nonaprenyl)benzene-1,4-diol = 2-methyl-6-all-trans-nonaprenyl-1,4-benzoquinol + S-adenosyl-L-homocysteine + H+
   note: natural substrates
   ids: MetaCyc RXN-12944
- 4-hydroxybenzoate polyprenyltransferase (EC 2.5.1.39) [Homo sapiens COQ2, UBIAD1; Mus musculus Coq2, Ubiad1; Saccharomyces cerevisiae S288C COQ2; Escherichia coli K-12 ubiA; Arabidopsis thaliana PPT1]: solanesyl diphosphate + 4-hydroxybenzoate = diphosphate + 3-solanesyl-4-hydroxybenzoate
   note: natural substrates
   ids: KEGG R07273; MetaCyc 2.5.1.39-RXN; BRENDA BS354017
-  (EC 1.14.13): 2-nonaprenylphenol + dioxygen + NADPH + H+ = 2-(all-trans-nonaprenyl)benzene-1,4-diol + H2O + NADP+
   note: natural substrates
   ids: MetaCyc RXN-15308
- 4-hydroxy-3-polyprenylbenzoate decarboxylase (EC 4.1.1.98) [Escherichia coli K-12 ubiD]: 4-hydroxy-3-nonaprenylbenzoate + H+ = 2-nonaprenylphenol + CO2
   note: natural substrates
   ids: MetaCyc RXN-9238
Gene names in square brackets are Swiss-Prot proteins with that EC number.

Pathway: plastoquinol-9 biosynthesis II (MetaCyc pathway; reactions matched in BKMS-react)